Possible Homo sapiens genes, matched automatically to the figure's text: IGF1, IRS1, IRS2, MLST8, FOXO1, FOXO3, F3
Possible Mus musculus genes, matched automatically to the figure's text: Igf1, Irs1, Irs2, Mlst8, Mtor, Foxo1, Foxo3, F3

Caption: Basic components of the PI3K/AKT pathway. PI3K is activated by numerous extracellular signals, most notably including insulin and IGF1, which act through their respective receptors and its associated proteins IRS1 and IRS1. Activation of PI3K generates the second messenger lipid PIP3, which serves as an anchoring site for AKT and its ensuing activation. PTEN eliminates PIP3, by converting it into PIP2, thus counteracting the activity of PI3K. Among the main actions of AKT are the inhibition of the FOXO transcription factors, particularly FOXO1 and FOXO3, and the activation of the mTORC1 complex. The mTORC1 complex is characterized by the presence of mTOR, RAPTOR and mLST8 among other protein subunits. The kinases S6K1 and S6K2 are two of the most important downstream effectors of mTORC1.
Paper: PTEN in cancer, metabolism and aging. Ana Ortega-Molina, et al. Trends Endocrinol Metab. ;24(4):10.1016/j.tem.2012.11.002. PMC3836169, F1
Pathway figure: PTEN in cancer, metabolism and aging
